Reaction: ACYL-COA + CPD-409 = CoA + 1,2-Diacyl-sn-glycerol
Not balanced or not checked.
Compounds:
- ACYL-COA (MNXM491059; seedM:cpd22234), C22H31N7O17P3S*, charge -4, SMILES [*]C(=O)SCCNC(=O)CCNC(=O)[C@H](O)C(C)(C)COP(=O)([O-])OP(=O)([O-])OC[C@H]1O[C@@H](N2C=NC3=C(N)N=CN=C32)[C@H](O)[C@@H]1OP(=O)([O-])[O-]
- CPD-409 (MNXM507034; seedM:cpd24466), C4H7O4*, charge 0, SMILES [*]C(=O)OC(CO)CO
- CoA (MNXM727276; chebi:57287), C21H32N7O16P3S, charge -4, SMILES CC(C)(COP(=O)([O-])OP(=O)([O-])OC[C@H]1O[C@@H](N2C=NC3=C2N=CN=C3N)[C@H](O)[C@@H]1OP(=O)([O-])[O-])[C@@H](O)C(=O)NCCC(=O)NCCS
- 1,2-Diacyl-sn-glycerol (MNXM738571; seedM:cpd11423), C5H6O5*2, charge 0, SMILES [*]C(=O)OCC(CO)OC([*])=O

The same reaction in each source database:
- ModelSEED: ACYL-COA + CPD-409 = CoA + 1,2-Diacyl-sn-glycerol

Names: 2-acylglycerol O-acyltransferase
EC numbers: 2.3.1.22 (2-acylglycerol O-acyltransferase)
Source identifiers: ModelSEED rxn41584
MetaNetX MNXR184130
